Network: Shigella IpgB1 to ITGA/B-FAK-CDC42 signaling pathway
KEGG network element N01071, Homo sapiens
Type: Pathogen

Definition:
IpgB1 -> CDC42

Steps:
Step 1: IpgB1 (ipgB1) activates CDC42.

Perturbants:
K13742 (IpgB1)  ipgB1; protein IpgB1

Genes:
CDC42; cell division cycle 42 (GeneID 998)

Network maps:
Shigella (nt06182)

Pathways:
Shigellosis (hsa05131)

Diseases:
Shigellosis (H00299)

References:
Ohya K et al. IpgB1 is a novel Shigella effector protein involved in bacterial invasion of host cells. Its activity to promote membrane ruffling via Rac1 and Cdc42 activation. J Biol Chem 280:24022-34 (2005) doi:10.1074/jbc.M502509200
Huang Z et al. Structural insights into host GTPase isoform selection by a family of bacterial GEF mimics. Nat Struct Mol Biol 16:853-60 (2009) doi:10.1038/nsmb.1647
